Class: enzyme

Ligands:
BOS172722 (inhibitor, inhibition; pIC50 6.6; human; PMID 30199249)
GNE-3511 (inhibitor, inhibition; pIC50 6.4; human; PMID 25341110)
J30-8 (inhibitor, inhibition, selective; pIC50 7.4; human; PMID 31268308)
JNK inhibitor 9l (inhibitor, inhibition, selective; pIC50 6.8; human; PMID 19947601)
JNK inhibitor IX (inhibitor, inhibition; pIC50 6.7; human)
JNK inhibitor V (inhibitor, inhibition; pIC50 7.2; human)
JNK inhibitor VIII (inhibitor, inhibition; pKi 7.3; human; PMID 16759099)
JNK-IN-8 (inhibitor, inhibition, family selective; pIC50 9.0; human; PMID 22284361)
SP600125 (inhibitor, inhibition; pIC50 7.0; human; PMID 11717429)
brimapitide (inhibitor, inhibition; pIC50 7.0; human)
compound 11 [PMID: 26431428] (inhibitor, inhibition; pIC50 5.7; human; PMID 26431428)
compound 20 [PMID: 30998356] (inhibitor, inhibition; pIC50 7.0; human; PMID 30998356)
compound 25c [PMID: 36649216] (inhibitor, inhibition; pIC50 7.1; human; PMID 36649216)
pamapimod (inhibitor, inhibition; pKd 7.7; human; PMID 21375264)
tanzisertib (inhibitor, inhibition; pIC50 8.2; human; PMID 22244937)

Target: mitogen-activated protein kinase 10
Family: JNK subfamily
Genes: human MAPK10; mouse Mapk10; rat Mapk10